Organism: Aspergillus terreus NIH2624
Core enzymes: chimeric TS

Genes, in cluster order
- AtP450 (ATEG_03567; EAU36841.1; 530 aa, -): cytochrome P450 monooxygenase AtP450
- AtAS (ATEG_03568; EAU36842.1; 773 aa, +): terpene synthase AtAS
- ATEG_03569 (EAU36843.1; 299 aa, +): acetyltransferase ATEG_03569

References: PMID 34085529, doi:10.1021/acs.orglett.1c01361

The cluster makes preaspterpenacid II (FunBGCs FBGC00423).